A lipid-related gene of Rattus norvegicus (LIPID MAPS Proteome Database).

EC Number: 3.1.3.2
Summary: tartrate-resistant acid phosphatase; may be involved in bone resorption; 5b isoform is osteoclast-specific and may be a specific marker of bone resorption [RGD, Feb 2006]
Catalytic Activity: A phosphate monoester + H(2)O = an alcohol + phosphate.
Cofactor: Name=Fe cation; Xref=ChEBI:CHEBI:24875; Note=Binds 2 iron ions per subunit.;
Function: May play a role in the process of bone resorption. The osteoclastic trap acts on nucleotide tri- and diphosphates with higher affinity, compared with other substrates.
Subcellular Location: Lysosome.
Subunit: Exists either as monomer or, after proteolytic processing, as a dimer of two chains linked by disulfide bond(s).
Tissue Specificity: Characteristic constituent of osteoclasts and some mononuclear preosteoclasts. Preferentially expressed in skeletal tissues.
KEGG pathways: Lysosome; Osteoclast differentiation; Rheumatoid arthritis; Riboflavin metabolism
Reactome pathways: Defective AMN causes hereditary megaloblastic anemia 1; Defective BTD causes biotidinase deficiency; Defective CD320 causes methylmalonic aciduria; Defective CUBN causes hereditary megaloblastic anemia 1; Defective GIF causes intrinsic factor deficiency; Defective HLCS causes multiple carboxylase deficiency; Defective LMBRD1 causes methylmalonic aciduria and homocystinuria type cblF; Defective MMAA causes methylmalonic aciduria type cblA; Defective MMAB causes methylmalonic aciduria type cblB; Defective MMACHC causes methylmalonic aciduria and homocystinuria type cblC; Defective MMADHC causes methylmalonic aciduria and homocystinuria type cblD; Defective MTR causes methylmalonic aciduria and homocystinuria type cblG; Defective MTRR causes methylmalonic aciduria and homocystinuria type cblE; Defective MUT causes methylmalonic aciduria mut type; Defective TCN2 causes hereditary megaloblastic anemia; Defects in biotin (Btn) metabolism; Defects in cobalamin (B12) metabolism; Defects in vitamin and cofactor metabolism; Disease; Metabolism; Metabolism of vitamins and cofactors; Metabolism of water-soluble vitamins and cofactors; Vitamin B2 (riboflavin) metabolism
GO function: acid phosphatase activity (IDA); ferric iron binding (ISS); ferrous iron binding (ISS); hydrolase activity (IDA)
GO process: bone resorption (IEP); dephosphorylation (IDA); metabolic process (IDA); multicellular organismal response to stress (IEP); negative regulation of cell adhesion (IDA); ossification (IEP); osteoclast differentiation (IEP); positive regulation of cell migration (IMP); response to cholesterol (IEP); response to L-ascorbic acid (IEP); response to organic cyclic compound (IEP); response to zinc ion (IEP)
GO component: extracellular space (IDA); integral component of membrane (TAS); lysosome (TAS)
Domains: Acid_Pase_5; Calcineurin-like phosphoesterase domain, apaH type; Metallo-dependent phosphatase-like

Together, these records describe Acp5, acid phosphatase 5, tartrate resistant (Rattus norvegicus).